# KIF3 complex variant AB-KAP3
Organism: Homo sapiens
Complex Portal accession: CPX-3201
Also called: heterotrimeric kinesin-2 motor complex KIF3; cytoplasmic motor protein complex KIF3
Assembly: Heterotrimer

Cytoplasmic, kinesin-2 motor complex involved in tethering the chromosomes to the spindle pole and in chromosome movement. Microtubule-based anterograde translocator for membranous organelles. Exhibits plus end-directed microtubule sliding activity (in vitro). This trimeric kinesin motor complex may regulate the membrane binding of the KIF3A/KIF3B dimer (CPX-3138).

Properties: KIFA3 (KAP3) binds to the tail domain of the KIF3A/KIF3B heterodimer (CPX-3138) to form the heterotrimeric KIF3 complex.

Gene Ontology: chromosome movement towards spindle pole (GO:0051305); intraciliary anterograde transport (GO:0035720); plus-end-directed vesicle transport along microtubule (GO:0072383); kinesin complex (GO:0005871); plus-end-directed microtubule motor activity (GO:0008574); microtubule binding (GO:0008017); ATP binding (GO:0005524)

Components:
1. KIF3B (Kinesin-like protein KIF3B, UniProt O15066), 1 copy
2. KIFAP3 (Kinesin-associated protein 3, UniProt Q92845), 1 copy
3. KIF3A (Kinesin-like protein KIF3A, UniProt Q9Y496), 1 copy

Reactome: R-HSA-2316334
Evidence: physical interaction evidence used in manual assertion (ECO:0000353); intact:EBI-9634622
References: PMID 23750925